A compound

[Properties]
  Formula: C9H16N4S2
  Exact mass: 244.0816
  Mol weight: 244.39

The compound described above: Metiamide
KEGG compound C07449

[Comment]
  Same as: D05004

[Cross-references]
  CAS: 34839-70-8
  PubChem: 9652
  ChEBI: 6896
  NIKKAJI: J19.552I
